Peptide Functionalized Inorganic Nanoparticles for Cancer-Related Bioanalytical and Biomedical Applications
The Peptide Functionalized Inorganic Nanoparticles for Cancer-Related Bioanalytical and Biomedical Applications. Xiaotong Li, et al. Molecules. 2021 Jun;26(11):3228. PMC8198790, F10

(a) Schematic representation of the formation of RGDfC-SeNPs/siRNA, and (b) the main signaling pathway of apoptosis induced by RGDfC-SeNPs/siRNA. The SeNPs were synthesized through reduction of Na2SeO3 by ascorbic acid (Vc), which were functionalized by the cancer-targeting ligand, RGDfC peptide. The siRNA was then loaded on the surface of RGDfC-SeNPs to prepare RGDfC-SeNPs/siRNA. The RGDfC-SeNPs/siRNA can induce cell apoptosis by regulating the Wnt/β-catenin signaling and activation of its downstream target gene (Adapted from Xia et al. 2017 [], Copyright 2017 The Royal Society of Chemistry and reproduced with permission.).

Possible Homo sapiens genes, matched automatically to the figure's text: SENP1, SENP2, SENP3, SENP5, SENP6, SENP7, SENP8, POU5F1, POU5F1P3, POU5F1P4, PLXNB1, SELENOP, MMEL1, NANOG, SOX2
